EC 1.17.1.5: nicotinate dehydrogenase (BRENDA) (part 1 of 2)
Reaction: nicotinate + H2O + NADP+ = 6-Hydroxynicotinate + NADPH + H+
Class: Oxidoreductases > Acting on CH or CH2 groups > With NAD+ or NADP+ as acceptor
Synonyms: dehydrogenase, nicotinate, EC 1.5.1.13, NAH, NDH, NdhL, NdhM, NdhS, nicotinate dehydrogenase, nicotinic acid hydroxylase
KEGG pathways: Microbial metabolism in diverse environments; Nicotinate and nicotinamide metabolism
MetaCyc pathways: nicotinate degradation III

Protein:
- Eubacterium barkeri, Delftia acidovorans, Pseudomonas fluorescens, Pseudomonas fluorescens TN5, Serratia marcescens, Serratia marcescens IFO 12648, Bacillus sp. (in: Bacteria), Agrobacterium sp., Achromobacter xylosoxidans, Pusillimonas sp. (ex Stolz et al. 2005), Pusillimonas sp. (ex Stolz et al. 2005) T2 / CCTCC M2014272 [Gladyshev 1994, Hurh 1994, Hirschberg 1971, Gladyshev 1996, Wieser 1997, Petersen 1999, Yuan 2018]
- DSM 2923; Neobacillus niacini [Nagel 1990]
- DSM 2923; Bacillus sp. DSM 2923 is characterized as a new species Bacillus niacini; Neobacillus niacini [Kruger 1987]
- DSM 6335; Alcaligenes faecalis [Petersen 1999]
- nicotinic acid-fermenting; Clostridium sp. [Holcenberg 1969]
- strain AS1 isolated from the culture obtained by DSM; Neobacillus niacini, Neobacillus niacini DSM 2923 [Nagel 1989]
- ndhL (Q0QLF2); Eubacterium barkeri [Wagener 2009]
- ndhS (B1PHD1), ndhL (B1PHD2), ndhM (B1PHD3) (ndhS (B1PHD1): ndhS; gene ndhS, operon ndhSLM; ndhL (B1PHD2): ndhL; gene ndhL, operon ndhSLM; ndhM (B1PHD3): ndhM; gene ndhM, operon ndhSLM); Comamonas testosteroni, Comamonas testosteroni JA1 [Yang 2010]
- nicB (Q88FX8); Pseudomonas putida, Pseudomonas putida KT 2240 [Yang 2009]

Natural substrates and products:
- 3-cyanopyridine + H2O + NADP+ -> 6-hydroxy-3-cyanopyridine + NADPH + H+; Comamonas testosteroni, Comamonas testosteroni JA1 [Yang 2010]
- nicotinate + H2O + electron acceptor -> 6-hydroxynicotinate + reduced electron acceptor (enzyme is linked to the cytochrome respiratory chain, phenazine methosulfate may accelerate the electron transfer from the electron respiratory chain to oxygen); Pseudomonas fluorescens, Pseudomonas fluorescens TN5 [Hurh 1994]
- nicotinate + H2O + electron acceptor -> 6-hydroxynicotinate + reduced electron acceptor (first step of nicotinate catabolism); Pseudomonas fluorescens, Pseudomonas fluorescens TN5, Bacillus sp. (in: Bacteria), Neobacillus niacini [Hurh 1994, Hirschberg 1971, Nagel 1990]
- nicotinate + H2O + electron acceptor -> 6-hydroxynicotinate + reduced electron acceptor (nicotinate degradation); Neobacillus niacini, Neobacillus niacini DSM 2923 [Nagel 1989]
- nicotinate + H2O + NAD+ -> 6-hydroxynicotinate + NADH + H+; Pusillimonas sp. (ex Stolz et al. 2005), Pusillimonas sp. (ex Stolz et al. 2005) T2 / CCTCC M2014272 [Yuan 2018]
- nicotinate + H2O + NADP+ -> 6-hydroxynicotinate + NADPH (first step in the anaerobic decomposition of nicotinate, NADP+ may be the natural, primary electron acceptor); Clostridium sp. [Holcenberg 1969]
- nicotinate + H2O + NADP+ -> 6-hydroxynicotinate + NADPH + H+; Comamonas testosteroni, Comamonas testosteroni JA1 [Yang 2010]

Substrates and products:
- after addition of an artificial electron acceptor, such as phenazine methosulfate, or 2,6-dichloroindophenol, the nicotinate hydroxylase activity is significantly increased; Pusillimonas sp. (ex Stolz et al. 2005), Pusillimonas sp. (ex Stolz et al. 2005) T2 / CCTCC M2014272 [Yuan 2018]
- no activity with Brilliant cresyl blue, cytochrome c, FAD, ferricyanide, FMN, menadione, NAD(P)+, and both viologens as electron acceptors, not as substrates: 2- or 6-aminonicotinamide, 2-aminonicotinic acid, chelidamic acid, cinchomeronic acid, citrazinic acid, dinicotinic acid, dipicolinic acid, 3-hydroxypicolinic acid, hypoxanthine, isocinchomeronic acid, isonicotinic acid, lutidinic acid, nicotinamide, xanthine; Neobacillus niacini [Nagel 1990]
- not as substrates: nicotinamide, isonicotinate, picolinate, nicotinic acid N-oxide, N-methylnicotinamide, trigonelline, hypoxanthine, not as electron acceptor: NAD+; Clostridium sp. [Holcenberg 1969]
- not as substrates: nicotinamide, methyl nicotinate, beta-picoline, 3-pyridylcarbinol, quinolinic acid, 3-pyridylacetic acid, 3-hydroxypyridine, 3-chloropyridine, not as electron acceptors: methylene blue, FAD, FMN, NAD+, NADP+, horse heart cytochrome c, 2,3,5-triphenyl-2H-tetrazolium, neutral red, safranin O, menadione; Pseudomonas fluorescens, Pseudomonas fluorescens TN5 [Hurh 1994]
- 2,3-pyrazinedicarboxylate + H2O + NADP+ -> ? (10-20% of the activity with nicotinate); Eubacterium barkeri [Gladyshev 1996]
- 2-hydroxynicotinate + H2O + electron acceptor -> ? (hydroxylation at a low rate); Pseudomonas fluorescens [Hurh 1994]
- 2-pyrazinecarboxylate + H2O + electron acceptor -> ?; Pseudomonas fluorescens, Pseudomonas fluorescens TN5 [Hurh 1994]
- 2-pyrazinecarboxylate + H2O + NADP+ -> ? (equally as effective as nicotinate); Eubacterium barkeri [Gladyshev 1996]
- 2-pyrazinecarboxylate + H2O + NADP+ <=> ? (30% of the activity with nicotinate); Clostridium sp. [Holcenberg 1969]
- 3,5-pyridinedicarboxylate + H2O + NADP+ -> ? (5-10% of the activity with nicotinate); Eubacterium barkeri [Gladyshev 1996]
- 3-cyanopyridine + H2O + electron acceptor -> ? (hydroxylation at a low rate); Pseudomonas fluorescens [Hurh 1994]
- 3-pyridinesulfonate + H2O + electron acceptor -> ?; Pseudomonas fluorescens [Hurh 1994]
- 6-methylnicotinate + H2O + NADP+ -> ? (5-10% of the activity with nicotinate); Eubacterium barkeri [Gladyshev 1996]
- nicotinate + H2O + 2,6-dichloroindophenol -> 6-hydroxynicotinate + reduced 2,6-dichloroindophenol; Pusillimonas sp. (ex Stolz et al. 2005), Pusillimonas sp. (ex Stolz et al. 2005) T2 / CCTCC M2014272 [Yuan 2018]
- nicotinate + H2O + electron acceptor -> 6-hydroxynicotinate + reduced electron acceptor; Serratia marcescens, Delftia acidovorans, Serratia marcescens IFO 12648, Pseudomonas putida, Pseudomonas putida KT 2240 [Hurh 1994, Yang 2009]
- nicotinate + H2O + electron acceptor -> 6-hydroxynicotinate + reduced electron acceptor (flavin may be the primary electron acceptor, tetrazolium dye as electron acceptor); Bacillus sp. (in: Bacteria) [Hirschberg 1971]
- nicotinate + H2O + electron acceptor -> 6-hydroxynicotinate + reduced electron acceptor (high substrate specificity, mixture of phenazine ethosulfate and 2,6-dichlorophenolindophenol as electron acceptor); Neobacillus niacini, Neobacillus niacini DSM 2923 [Nagel 1989]
- nicotinate + H2O + electron acceptor -> 6-hydroxynicotinate + reduced electron acceptor (purified enzyme probably loses its own native electron acceptor during the course of solubilization and purification, electron acceptors: phenazine methosulfate, potassium ferricyanide and with lower activity nitro blue tetrazolium, negative polarity at the 3-position on the pyridine ring of the substrate is important for reaction); Pseudomonas fluorescens, Pseudomonas fluorescens TN5 [Hurh 1994]
- nicotinate + H2O + electron acceptor <=> 6-hydroxynicotinate + reduced electron acceptor (equilibrium lies far in direction of 6-hydroxynicotinate formation); Neobacillus niacini [Nagel 1990]
- nicotinate + H2O + electron acceptor <=> 6-hydroxynicotinate + reduced electron acceptor (high substrate specificity, transfers electrons only to artificial electron acceptors of high redox potential, i.e. thiazolyl blue, nitroblue tetrazolium chloride, mixture of phenazine ethosulfate and 2,6-dichlorophenolindophenol, methylene blue with 40% of the activity with phenazine ethosulfate and 2,6-dichlorophenolindophenol); Neobacillus niacini [Nagel 1990]
- nicotinate + H2O + NADP+ -> 6-hydroxynicotinate + NADPH; Eubacterium barkeri [Wagener 2009]
- nicotinate + H2O + NADP+ -> 6-hydroxynicotinate + NADPH (high substrate specificity toward electron donor substrates, unsubstituted nitrogen and a carboxyl group at position 3 are absolutely required for substrate hydroxylation and unsubstituted carbon-5 is important for oxidation at carbon-6 of substrate); Eubacterium barkeri [Gladyshev 1996]
- nicotinate + H2O + NADP+ <=> 6-hydroxynicotinate + NADPH (NADP+ or various dyes as electron acceptors; product: with NADPH as substrate, enzyme exhibits NADPH oxidase activity in presence of oxygen); Eubacterium barkeri [Gladyshev 1994]
- nicotinate + H2O + NADP+ <=> 6-hydroxynicotinate + NADPH (equilibrium lies far in direction of 6-hydroxynicotinate formation); Clostridium sp. [Holcenberg 1969]
- nicotinate + H2O + NADP+ <=> 6-hydroxynicotinate + NADPH (specific for NADP+, but artificial electron acceptors, i.e. benzyl viologen and 2,3,5-triphenyltetrazolium dyes, can replace NADP+, high substrate specificity with respect to nicotinate, requiring an unsubstituted pyridine or pyrazine ring nitrogen and a carboxyl group meta to the nitrogen); Clostridium sp. [Holcenberg 1969]
- nicotinate + H2O + phenazine methosulfate -> 6-hydroxynicotinate + reduced phenazine methosulfate; Pseudomonas putida, Pseudomonas putida KT 2240, Pusillimonas sp. (ex Stolz et al. 2005), Pusillimonas sp. (ex Stolz et al. 2005) T2 / CCTCC M2014272 [Yang 2009, Yuan 2018]
- picolinic acid + NADP+ + H2O -> 6-hydroxypicolinic acid + NADPH + H+; Alcaligenes faecalis [Petersen 1999]
- pyridine-3-carboxylate + NADP+ + H2O -> 6-hydroxy-pyridine-3-carboxylate + NADPH + H+; Agrobacterium sp., Achromobacter xylosoxidans [Wieser 1997, Petersen 1999]
- trigonelline + H2O + NADP+ -> ? (5-10% of the activity with nicotinate); Eubacterium barkeri [Gladyshev 1996]

Cofactors:
- NAD+ can not replace NADP+, but NADH can replace NADPH; Eubacterium barkeri [Gladyshev 1996]
- NAD+/NADH can not replace NADP+/NADPH; Clostridium sp. [Holcenberg 1969]
- approximately 8 molecules tightly bound iron per enzyme molecule; Bacillus sp. (in: Bacteria) [Hirschberg 1971]
- enzyme contains 11 mol non-heme iron and 6 mol acid-labile sulfide per mole of enzyme; Clostridium sp. [Holcenberg 1969]
- enzyme contains a dissociable selenium moiety, which is coordinated directly with molybdenum in the molybdopterin cofactor, selenium is essential for enzyme activity, molar ratio of selenium to enzyme is 0.4-0.8, enzyme contains 1 g selenium per mol of native active enzyme, selenium is completely dissociated from protein in the SDS-gel; Eubacterium barkeri [Gladyshev 1994]
- enzyme contains labile selenium cofactor which is essential for hydroxylase activity of enzyme, Se is directly coordinated to Mo, up to 1 Se atom per enzyme molecule; Eubacterium barkeri [Gladyshev 1996]
- no activity with FMN and NADP+; Pusillimonas sp. (ex Stolz et al. 2005) [Yuan 2018]
- no cytochromes or flavoprotein components; Pseudomonas fluorescens [Hurh 1994]
- 4Fe-4S-center (enzyme contains Fe/S centers, 8.3 mol iron per mol of enzyme, 1.5 mol acid-labile sulfur per mol of enzyme); Neobacillus niacini [Nagel 1990]
- 4Fe-4S-center (enzyme contains iron-sulfur clusters, [2Fe-2S] centers); Eubacterium barkeri [Gladyshev 1994]
- 4Fe-4S-center (two [2Fe-2S] clusters, 5-7 atoms Fe per 160 kDa enzyme molecule); Eubacterium barkeri [Gladyshev 1996]
- Bactopterin (enzyme contains bactopterin, an eubacterial modification of molybdopterin, the organic moiety of the molybdenum cofactor); Neobacillus niacini [Nagel 1990]
- Bactopterin (molybdoenzyme with bactopterin, which differs from molybdopterin in MW, phosphate content and structure); Neobacillus niacini [Kruger 1987]
- benzyl viologen (can replace NADP+); Clostridium sp. [Holcenberg 1969]
- FAD; Eubacterium barkeri [Gladyshev 1994]
- FAD (1 FAD molecule per 160 kDa protein protomer); Eubacterium barkeri [Gladyshev 1996]
- FAD (FAD as prosthetic group, 1.5 mol flavin per mol of enzyme); Clostridium sp. [Holcenberg 1969]
- FAD (enzyme contains FAD, 2 mol flavin per mol of enzyme); Neobacillus niacini [Nagel 1990]
- FAD (flavoenzyme); Pusillimonas sp. (ex Stolz et al. 2005) [Yuan 2018]
- FAD (non-covalently bound FAD); Neobacillus niacini [Kruger 1987]
- flavin (primary electron acceptor, 1.5-2 mol tightly bound flavin per mol of enzyme); Bacillus sp. (in: Bacteria) [Hirschberg 1971]
- molybdenum cofactor; Eubacterium barkeri [Gladyshev 1994, Gladyshev 1996]
- molybdenum cofactor (enzyme contains 1.5 mol molybdenum per mol of enzyme and bactopterin); Neobacillus niacini [Nagel 1990]
- molybdenum cofactor (molybdoenzyme with eubacterial molybdenum cofactor); Neobacillus niacini [Nagel 1989]
- molybdenum cofactor (molybdoenzyme with eubacterial molybdenum cofactor contains bactopterin); Neobacillus niacini [Kruger 1987]
- molybdopterin (Mo is bound to a dinucleotide form of molybdopterin and is coordinated with selenium, 1 mol Mo per 160 kDa enzyme molecule, molybdenum is directly coordinated to selenium, Se-Mo center is required for enzymic oxidation of nicotinate); Eubacterium barkeri [Gladyshev 1996]
- molybdopterin (molybdenum in the molybdopterin cofactor is coordinated directly with a dissociable selenium moiety, molybdenum center plays a role in the reaction step involving hydroxylation of the heterocyclic ring with oxygen derived from water); Eubacterium barkeri [Gladyshev 1994]
- NAD+; Pusillimonas sp. (ex Stolz et al. 2005) [Yuan 2018]
- NADP+; Eubacterium barkeri, Comamonas testosteroni [Gladyshev 1996, Yang 2010]
- NADP+ (NADP+ as ultimate electron acceptor, can be replaced by various dyes); Eubacterium barkeri [Gladyshev 1994]
- NADP+ (specific for NADP+, artificial electron acceptors, i.e. benzyl viologen and 2,3,5-triphenyltetrazolium dyes, can replace NADP+); Clostridium sp. [Holcenberg 1969]
- NADPH (NADPH oxidase activity); Clostridium sp., Eubacterium barkeri [Holcenberg 1969, Gladyshev 1996]
- NADPH (NADPH oxidase activity in the presence of oxygen); Eubacterium barkeri [Gladyshev 1994]
- NADPH (is able to reduce FAD cofactor, NADH can replace NADPH); Eubacterium barkeri [Gladyshev 1996]
- phenazine methosulfate (phenazine methosulfate-requiring enzyme); Pseudomonas fluorescens [Hurh 1994]

Metals and ions:
- enzyme activity increases with increasing concentrations of molybdate in growth medium; Neobacillus niacini [Nagel 1989]
- Fe2+ (the enzyme contains a [2Fe2S] domain, a type II [2Fe-2S] motif and a type I [2Fe-2S] motif, overview); Comamonas testosteroni [Yang 2010]

Activators (+):
- not activated by high concentrations of citrate, sulfate, or diphosphate; Clostridium sp. [Holcenberg 1969]
- 2,6-dichloroindophenol (after addition of an artificial electron acceptor such as 2,6-dichloroindophenol, the nicotinate hydroxylase activity is significantly increased); Pusillimonas sp. (ex Stolz et al. 2005) [Yuan 2018]
- arsenate (activates less than phosphate); Clostridium sp. [Holcenberg 1969]
- methylphosphate (activates less than phosphate); Clostridium sp. [Holcenberg 1969]
- phenazine methosulfate (after addition of an artificial electron acceptor such as phenazine methosulfate, PMS, the nicotinate hydroxylase activity is significantly increased); Pusillimonas sp. (ex Stolz et al. 2005) [Yuan 2018]
- phosphate (slight activation, half-maximal activation at 50 mM); Clostridium sp. [Holcenberg 1969]

Inhibitors (-):
- not inhibited by incubation for 1 h at room temperature with 100 mM KCN; Eubacterium barkeri [Gladyshev 1996]
- 1,10-phenanthroline (1 mM, 30-50% inhibition); Bacillus sp. (in: Bacteria) [Hirschberg 1971]
- 2,2'-dipyridyl (0.1 mM, 30-50% inhibition); Bacillus sp. (in: Bacteria) [Hirschberg 1971]
- 2,2'-dipyridyl (1 mM, 10 min at 35°C, 21% loss of activity); Pseudomonas fluorescens [Hurh 1994]
- 6-Hydroxynicotinate (inhibits effectively); Eubacterium barkeri [Gladyshev 1996]
- Acriflavin (1 mM, 10 min at 35°C, 22% loss of activity); Pseudomonas fluorescens [Hurh 1994]
- AgNO3 (1 mM, 10 min at 35°C, complete loss of activity); Pseudomonas fluorescens [Hurh 1994]
- Atabrine (1 mM, 30-50% inhibition); Bacillus sp. (in: Bacteria) [Hirschberg 1971]
- CuCl2 (1 mM, 10 min at 35°C, complete loss of activity); Pseudomonas fluorescens [Hurh 1994]
- HgCl2 (1 mM, 10 min at 35°C, complete loss of activity); Pseudomonas fluorescens [Hurh 1994]
- KCN (2 mM, complete loss of enzyme activity in anaerobically incubated crude extract); Neobacillus niacini [Nagel 1989]
- KCN (after removal of cyanide under anaerobic conditions, enzyme activity can be reconstituted by anaerobic incubation with Na2S); Neobacillus niacini [Nagel 1990]
- KCN (strong inhibition, partially restored by addition of phenazine methosulfate); Pseudomonas fluorescens [Hurh 1994]
- N-ethylmaleimide (1 mM, 10 min at 35°C, complete loss of activity); Pseudomonas fluorescens [Hurh 1994]
- NaCl (sufficient NaCl inhibits enzyme activity significantly); Bacillus sp. (in: Bacteria) [Hirschberg 1971]
- NaN3 (1 mM, 10 min at 35°C, 17% loss of activity); Pseudomonas fluorescens [Hurh 1994]
- p-chloromercuribenzoate (1 mM, 10 min at 35°C, complete loss of activity); Pseudomonas fluorescens [Hurh 1994]
- phenylhydrazine (1 mM, 10 min at 35°C, 15% loss of activity); Pseudomonas fluorescens [Hurh 1994]
- Selenophosphate (7 mM, 30 min, anaerobic conditions, reversible complete inactivation, time-dependent); Eubacterium barkeri [Gladyshev 1996]
- sodium selenide (7 mM, 10 min, anaerobic conditions, reversible complete inactivation, time-dependent); Eubacterium barkeri [Gladyshev 1996]
- Sulfide (1 mM, 10 min, reversible time-dependent inactivation); Eubacterium barkeri [Gladyshev 1996]
- Sulfide (complete loss of activity without previous KCN-treatment); Neobacillus niacini [Nagel 1990]

KM:
- 0.028 mM for NADP+; Clostridium sp. [Holcenberg 1969]
- 0.0659 mM for nicotinate (recombinant enzyme, with phenazine methosulfate, pH 7.0, 30°C); Pusillimonas sp. (ex Stolz et al. 2005) [Yuan 2018]
- 0.07 mM for nicotinate; Bacillus sp. (in: Bacteria) [Hirschberg 1971]
- 0.11 mM for nicotinate; Pseudomonas fluorescens, Clostridium sp. [Hurh 1994, Holcenberg 1969]
- 0.7 mM for 3-pyridinesulfonate; Pseudomonas fluorescens [Hurh 1994]
- 1 mM for nicotinate; Neobacillus niacini [Nagel 1990]
- 150 mM for 3-Cyanopyridine; Pseudomonas fluorescens [Hurh 1994]
- 2.1 mM for 2-Hydroxynicotinate; Pseudomonas fluorescens [Hurh 1994]
- 9.8 mM for 2-pyrazinecarboxylate; Pseudomonas fluorescens [Hurh 1994]

Specific activity:
- 1.18 micromol/min/mg protein (cells free extract); Pseudomonas putida [Yang 2009]
- 1.89 micromol/min/mg dry weight for resting cells; Pseudomonas putida [Yang 2009]
- more values for specific activities in crude extract; Eubacterium barkeri [Gladyshev 1994]
- 0.54 µmol/min/mg; Neobacillus niacini [Nagel 1990]
- 0.83 µmol/min/mg; Bacillus sp. (in: Bacteria) [Hirschberg 1971]
- 1 µmol/min/mg (2-hydroxynicotinate); Pseudomonas fluorescens [Hurh 1994]
- 104 µmol/min/mg (3-pyridinesulfonate); Pseudomonas fluorescens [Hurh 1994]
- 12 µmol/min/mg (3-cyanopyridine); Pseudomonas fluorescens [Hurh 1994]
- 170 µmol/min/mg (2-pyrazinecarboxylate); Pseudomonas fluorescens [Hurh 1994]
- 18 µmol/min/mg; Eubacterium barkeri [Gladyshev 1996]
- 2.2 µmol/min/mg (crude extract, high activity achieved if nicotinate is the only substrate); Neobacillus niacini [Nagel 1989]
- 20 µmol/min/mg (purified enzyme, average value, Difco yeast extract with selenium as growth medium); Eubacterium barkeri [Gladyshev 1994]
- 28.8 µmol/min/mg; Clostridium sp. [Holcenberg 1969]
- 4.4 µmol/min/mg (purified enzyme, Difco yeast extract without selenium as growth medium); Eubacterium barkeri [Gladyshev 1994]
- 672 µmol/min/mg (nicotinate); Pseudomonas fluorescens [Hurh 1994]

Function:
- when the small unit of NaDHJA1 is replaced by the small subunit from NaDHKT2440 of Pseudomonas putida KT2440, the hybrid protein is able to catalyze the hydroxylation of nicotinate, but loses the ability to catalyze hydroxylation of 3-cyanopyridine; Comamonas testosteroni [Yang 2010]
- physiological function (the enzyme is involved in the degradation of nicotinic acid); Pusillimonas sp. (ex Stolz et al. 2005) [Yuan 2018]

Localisation:
- membrane; Pseudomonas fluorescens [Hurh 1994]
- soluble; Bacillus sp. (in: Bacteria), Neobacillus niacini, Clostridium sp. [Hirschberg 1971, Nagel 1990, Holcenberg 1969]

Source tissue:
- cell culture (strain T2 is capable of utilizing nicotinic acid as sole carbon and nitrogen source); Pusillimonas sp. (ex Stolz et al. 2005) [Yuan 2018]

Variants:
- 4 chlorate-resistant mutants are no longer able to degrade nicotinate; Neobacillus niacini [Nagel 1989]
- when the small unit of NaDHJA1 is replaced by the small subunit from NaDHKT2440 of Pseudomonas putida KT2440, the hybrid protein is able to catalyze the hydroxylation of nicotinate, but loses the ability to catalyze hydroxylation of 3-cyanopyridine; Comamonas testosteroni [Yang 2010]

Subunits:
- x * 20981, NdhS, sequence calculation; Comamonas testosteroni [Yang 2010]
- x * 46042, NdhM, sequence calculation; Comamonas testosteroni [Yang 2010]
- x * 82389, NdhL, sequence calculation; Comamonas testosteroni [Yang 2010]
- heterotetramer (1 * 50000 + 1 * 37000 + 1 * 33000 + 1 * 23000, SDS-PAGE); Eubacterium barkeri [Gladyshev 1994, Gladyshev 1996]
- heterotetramer (23 kDa protein is less stained and may be a degradation product); Eubacterium barkeri [Gladyshev 1996]
- monomer (1 * 80000, SDS-PAGE, in presence of 50 mM 2-mercaptoethanol); Pseudomonas fluorescens [Hurh 1994]
- octamer (dimer of heterotetramers, subunits of the heterotetramer: 1 * 50000 + 1 * 37000 + 1* 33000 + 1 * 23000, X-ray diffraction); Eubacterium barkeri [Wagener 2009]
- oligomer (x * 85000 + x * 34000 + x * 20000, additional bands with increasing period of storage, subunits are loosely linked by electrostatic interactions, SDS-PAGE); Neobacillus niacini [Nagel 1990]

Molecular weight:
- 100000 Da (gel filtration); Pseudomonas fluorescens [Hurh 1994]
- 130000 Da (SDS-PAGE); Pseudomonas putida [Yang 2009]
- 160000 Da (major form, occurence of additional enzyme forms of 400 kDa and 120 kDa with same subunit composition, gel filtration and native PAGE); Eubacterium barkeri [Gladyshev 1996]
- 160000 Da (native PAGE); Eubacterium barkeri [Gladyshev 1994]
- 20000 Da (x * 85000 + x * 34000 + x * 20000, additional bands with increasing period of storage, subunits are loosely linked by electrostatic interactions, SDS-PAGE); Neobacillus niacini [Nagel 1990]
- 20981 Da (x * 20981, NdhS, sequence calculation); Comamonas testosteroni [Yang 2010]
- 23000 Da (1 * 50000 + 1 * 37000 + 1 * 33000 + 1 * 23000, SDS-PAGE); Eubacterium barkeri [Gladyshev 1994, Gladyshev 1996]
- 23000 Da (dimer of heterotetramers, subunits of the heterotetramer: 1 * 50000 + 1 * 37000 + 1* 33000 + 1 * 23000, X-ray diffraction); Eubacterium barkeri [Wagener 2009]
- 280000-340000 Da (gel filtration, non-denaturing PAGE); Neobacillus niacini [Nagel 1990]
- 300000 Da (analytical ultracentrifugation); Clostridium sp. [Holcenberg 1969]
- 33000 Da (1 * 50000 + 1 * 37000 + 1 * 33000 + 1 * 23000, SDS-PAGE); Eubacterium barkeri [Gladyshev 1994, Gladyshev 1996]
- 34000 Da (x * 85000 + x * 34000 + x * 20000, additional bands with increasing period of storage, subunits are loosely linked by electrostatic interactions, SDS-PAGE); Neobacillus niacini [Nagel 1990]
- 37000 Da (1 * 50000 + 1 * 37000 + 1 * 33000 + 1 * 23000, SDS-PAGE); Eubacterium barkeri [Gladyshev 1994, Gladyshev 1996]
- 37000 Da (dimer of heterotetramers, subunits of the heterotetramer: 1 * 50000 + 1 * 37000 + 1* 33000 + 1 * 23000, X-ray diffraction); Eubacterium barkeri [Wagener 2009]
- 400000 Da (gel filtration); Bacillus sp. (in: Bacteria) [Hirschberg 1971]
- 46042 Da (x * 46042, NdhM, sequence calculation); Comamonas testosteroni [Yang 2010]
- 50000 Da (1 * 50000 + 1 * 37000 + 1 * 33000 + 1 * 23000, SDS-PAGE); Eubacterium barkeri [Gladyshev 1994, Gladyshev 1996]
- 50000 Da (dimer of heterotetramers, subunits of the heterotetramer: 1 * 50000 + 1 * 37000 + 1* 33000 + 1 * 23000, X-ray diffraction); Eubacterium barkeri [Wagener 2009]
- 80000 Da (1 * 80000, SDS-PAGE, in presence of 50 mM 2-mercaptoethanol); Pseudomonas fluorescens [Hurh 1994]
- 82389 Da (x * 82389, NdhL, sequence calculation); Comamonas testosteroni [Yang 2010]
- 85000 Da (x * 85000 + x * 34000 + x * 20000, additional bands with increasing period of storage, subunits are loosely linked by electrostatic interactions, SDS-PAGE); Neobacillus niacini [Nagel 1990]

pH optimum:
- 7; Alcaligenes faecalis, Achromobacter xylosoxidans [Petersen 1999]
- 7 (assay at); Comamonas testosteroni, Pusillimonas sp. (ex Stolz et al. 2005) [Yang 2010, Yuan 2018]
- 7.5; Neobacillus niacini [Nagel 1990]
- 7.5-8 (phosphate buffer); Clostridium sp. [Holcenberg 1969]
- 8 (triethanolamine phosphate buffer); Clostridium sp. [Holcenberg 1969]
- 8-8.5 (triethanolamine buffer); Clostridium sp. [Holcenberg 1969]
- 8.3; Pseudomonas fluorescens [Hurh 1994]
- 8.3-9 (Tris buffer or diphosphate buffer); Clostridium sp. [Holcenberg 1969]
- 8.5 (dimethylglutarate-phosphate buffer); Clostridium sp. [Holcenberg 1969]

pH range:
- 4.5-9 (broad pH-range with maximum at pH 8.3); Pseudomonas fluorescens [Hurh 1994]

Temperature optimum:
- assay at room temperature; Eubacterium barkeri [Gladyshev 1996]
- 25 °C (assay at); Bacillus sp. (in: Bacteria) [Hirschberg 1971]
- 30 °C; Alcaligenes faecalis, Achromobacter xylosoxidans [Petersen 1999]
- 30 °C (assay at); Neobacillus niacini, Comamonas testosteroni, Pusillimonas sp. (ex Stolz et al. 2005) [Nagel 1989, Nagel 1990, Yang 2010, Yuan 2018]
- 35 °C (assay at); Pseudomonas fluorescens [Hurh 1994]
- 50 °C; Pseudomonas fluorescens [Hurh 1994]

Temperature range:
- 15-45 °C; Agrobacterium sp. [Wieser 1997]

pH stability:
- maximal stability during incubation for 14 h at room temperature, after 9 days storage at pH 8, 25% of the initial activity retained; Eubacterium barkeri [Gladyshev 1996]
- 5-8.8 (10 min at 50°C in various buffers, stable); Pseudomonas fluorescens [Hurh 1994]
- 8 (most stable at alkaline pH); Eubacterium barkeri [Gladyshev 1996]

Thermal stability:
- hydroxylase activity is more sensitive to heat inactivation than are diaphorase and NADPH-oxidase activities; Clostridium sp. [Holcenberg 1969]
- 50 °C (10 min in 0.1 M potassium phosphate buffer, pH 7, stable below); Pseudomonas fluorescens [Hurh 1994]

Stability:
- enzyme is most stable at alkaline pH in the presence of glycerol, 20% glycerol and 400 mM KCl stabilize; Eubacterium barkeri [Gladyshev 1996]
- lyophilization completely inactivates, high protein concentration may have a stabilizing effect on enzyme activity, sugar protects enzyme from dissociation; Neobacillus niacini [Nagel 1990]
- membrane-bound enzyme is stable, but solubilized enzyme is very labile, 20 mM nicotinate stabilizes; Pseudomonas fluorescens [Hurh 1994]

Storage:
- -20°C, increase of activity in crude extract; Neobacillus niacini [Nagel 1990]
- room temperature, 50 mM Tris-HCl buffer, pH 8.2, after 1 day 40% loss of hydroxylase activity, after 7 days 62% loss of hydroxylase activity, NADPH oxidase and diaphorase activity of enzyme are more stable; Eubacterium barkeri [Gladyshev 1996]
- room temperature, pH8, 9 days, 75% loss of hydroxylase activity; Eubacterium barkeri [Gladyshev 1996]

Oxidation stability:
- exposure of substrate-reduced enzyme to air results in a complete loss of activity, enzyme before reduction is much less sensitive to oxygen inactivation; Eubacterium barkeri [Gladyshev 1996]
- oxygen-sensitive enzyme; Eubacterium barkeri [Gladyshev 1994]

Cloning:
- expressed in Pseudomonas entomophila, subcloning of mutants in Escherichia coli failed; Pseudomonas putida [Yang 2009]
- gene ndhL, belongs to the ndh cluster with genes ndhS and ndhM, DNA and amino acid sequence determination, sequence comparison, recombinant expression of the nicotinate dehydrogenase gene cluster as His-tagged proteins in Pseudomonas entomophila strain L48, subcloning in Escherichia coli strain DH10B; Comamonas testosteroni [Yang 2010]
- gene ndhM, belongs to the ndh cluster with genes ndhL and ndhS, DNA and amino acid sequence determination, sequence comparison, recombinant expression of the nicotinate dehydrogenase gene cluster as His-tagged proteins in Pseudomonas entomophila strain L48, subcloning in Escherichia coli strain DH10B; Comamonas testosteroni [Yang 2010]
- gene ndhS, belongs to the ndh cluster with genes ndhL and ndhM, DNA and amino acid sequence determination, sequence comparison, recombinant expression of the nicotinate dehydrogenase gene cluster as His-tagged proteins in Pseudomonas entomophila strain L48, subcloning in Escherichia coli strain DH10B; Comamonas testosteroni [Yang 2010]
- genes nahAB1B2, DNA and amino acid sequence determination and analysis, sequence comparisons, recombinant enzyme expression in the non-nicotinic acid-degrading Shinella sp. strain HZN7. The recombinant HZN7-pBBR-nahAB1B2 converts nicotinic acid into equimolar 6-hydroxynicotinic acid, while the recombinants HZN7-pBBR-nahAB1 (lacking component B2) and HZN7-pBBRnahAB2 (lacking component B1) cannot convert nicotinic acid. Cell-free extracts of HZN7-pBBR-nahAB1B2 exhibit nicotinic acid hydroxylase activity; Pusillimonas sp. (ex Stolz et al. 2005) [Yuan 2018]

References:
[Kruger 1987] Kruger, B.; Meyer, O.; Nagel, M.; Andreesen, J.R.; Meincke, M.; Bock, E.; Blumle, S.; Zumft, W.G. Evidence for the presence of bactopterin in the eubacterial molybdoenzymes nicotinic acid dehydrogenase, nitrite oxidoreductase, and respiratory nitrate reductase (1987), FEMS Microbiol. Lett., 48, 225-227.
[Gladyshev 1994] Gladyshev, V.N.; Khangulov, S.V.; Stadtman, T.C. Nicotinic acid hydroxylase from Clostridium barkeri: Electron paramagnetic resonance studies show that selenium is coordinated with molybdenum in the catalytically active selenium-dependent enzyme (1994), Proc. Natl. Acad. Sci. USA, 91, 232-236.
[Hurh 1994] Hurh, B.; Yamane, T.; Nagasawa, T. Purification and characterization of nicotinic acid dehydrogenase from Pseudomonas fluorescens TN5 (1994), J. Ferment. Bioeng., 78, 19-26.
[Hirschberg 1971] Hirschberg, R.; Ensign, J.C. Oxidation of nicotinic acid by a Bacillus species: purification and properties of nicotinic acid and 6-hydroxynicotinic acid hydroxylases (1971), J. Bacteriol., 108, 751-756.
[Nagel 1989] Nagel, M.; Andreesen, J.R. Molybdenum-dependent degradation of nicotinic acid by Bacillus sp. DSM 2923 (1989), FEMS Microbiol. Lett., 59, 147-152.
[Nagel 1990] Nagel, M.; Andreesen, J.R. Purification and characterization of the molybdoenzymes nicotinate dehydrogenase and 6-hydroxynicotinate dehydrogenase from Bacillus niacini (1990), Arch. Microbiol., 154, 605-613.
[Holcenberg 1969] Holcenberg, J.S.; Stadtman, E.R. Nicotinic acid metabolism. III. Purification and properties of a nicotinic acid hydroxylase (1969), J. Biol. Chem., 244, 1194-1203.
[Gladyshev 1996] Gladyshev, V.N.; Khangulov, S.V.; Stadtman, T.C. Properties of the selenium- and molybdenum-containing nicotinic acid hydroxylase from Clostridium barkeri (1996), Biochemistry, 35, 212-223.
[Wieser 1997] Wieser, M.; Heinzmann, K.; Kiener, A. Bioconversion of 2-cyanopyrazine to 5-hydroxypyrazine-2-carboxylic acid with Agrobacterium sp. DSM 6336 (1997), Appl. Microbiol. Biotechnol., 48, 174-180.
[Petersen 1999] Petersen, M.; Kiener, A. Biocatalysis - preparation and functionalization of N-heterocycles (1999), Green Chem., 2, 99-106.
[Yang 2009] Yang, Y.; Yuan, S.; Chen, T.; Ma, P.; Shang, G.; Dai, Y. Cloning, heterologous expression, and functional characterization of the nicotinate dehydrogenase gene from Pseudomonas putida KT2440 (2009), Biodegradation, 20, 541-549.
[Wagener 2009] Wagener, N.; Pierik, A.J.; Ibdah, A.; Hille, R.; Dobbek, H. The Mo-Se active site of nicotinate dehydrogenase (2009), Proc. Natl. Acad. Sci. USA, 106, 11055-11060.
[Yang 2010] Yang, Y.; Chen, T.; Ma, P.; Shang, G.; Dai, Y.; Yuan, S. Cloning, expression and functional analysis of nicotinate dehydrogenase gene cluster from Comamonas testosteroni JA1 that can hydroxylate 3-cyanopyridine (2010), Biodegradation, 21, 593-602.
[Yuan 2018] Yuan, M.; Zhang, Y.; Zhao, L.; Ma, Y.; He, Q.; He, J.; Qiu, J. Identification and characterization of a new three-component nicotinic acid hydroxylase NahAB1 B2 from Pusillimonas sp. strain T2 (2018), Lett. Appl. Microbiol., 66, 321-328 .